Adenylate cyclase bound to G(s) subunit alpha

Organism: Homo sapiens
Cofactors: Guanosine triphosphate, Magnesium

Reactions catalysed
Adenosine triphosphate => cAMP + Pyrophosphate

Reactions it takes part in
Adenylate cyclase type 2 + Guanine nucleotide-binding protein alpha => Adenylate cyclase bound to G(s) subunit alpha

Subunits
Adenylate cyclase type 2 (ADCY2, UniProt Q08462), EC 4.6.1.1. This is a membrane-bound, calmodulin-insensitive adenylyl cyclase.
Guanine nucleotide-binding protein G(s) subunit alpha isoforms short (GNAS, UniProt P63092). Guanine nucleotide-binding proteins (G proteins) are involved as modulators or transducers in various transmembrane signaling systems. The G(s) protein is involved in hormonal regulation of adenylate cyclase:it activates the cyclase in response to beta-adrenergic stimuli